Regulation of dopaminergic neuron differentiation enabled by scamp5a Drer
GO-CAM causal activity model. Organism: Danio rerio.

Activities:
1. activity of scamp5a [mutant phenotype: PMID 41186735]
   is causally upstream of or within regulation of dopaminergic neuron differentiation [mutant phenotype: PMID 41186735]
2. activity of scamp5a [mutant phenotype: PMID 41186735]
   is causally upstream of or within neuron cellular homeostasis [mutant phenotype: PMID 41186735]

Gene products: scamp5a